Organism: Neisseria gonorrhoeae (strain ATCC 700825 / FA 1090)

Sub-pathway: protein N(6)-(lipoyl)lysine from octanoyl-[acyl-carrier-protein]
Step 1 of 2: Octanoyltransferase, gene lipB (NGO_0792), UniProt Q5F8I1, EC 2.3.1.181
  octanoyl-[ACP] + L-lysyl-[protein] = N(6)-octanoyl-L-lysyl-[protein] + holo-[ACP] + H(+) [RHEA:17665]
  Location: Cytoplasm
  Evidence for the pathway: by sequence model
Step 2 of 2: Lipoyl synthase, gene lipA (NGO_0793), UniProt Q5F8I0, EC 2.8.1.8
  [[Fe-S] cluster scaffold protein carrying a second [4Fe-4S](2+) cluster] + N(6)-octanoyl-L-lysyl-[protein] + 2 oxidized [2Fe-2S]-[ferredoxin] + 2 S-adenosyl-L-methionine + 4 H(+) = [[Fe-S] cluster scaffold protein] + N(6)-[(R)-dihydrolipoyl]-L-lysyl-[protein] + 4 Fe(3+) + 2 hydrogen sulfide + 2 5'-deoxyadenosine + 2 L-methionine + 2 reduced [2Fe-2S]-[ferredoxin] [RHEA:16585]
  Cofactors: [4Fe-4S] cluster
  Location: Cytoplasm
  Function: Catalyzes the radical-mediated insertion of two sulfur atoms into the C-6 and C-8 positions of the octanoyl moiety bound to the lipoyl domains of lipoate-dependent enzymes, thereby converting the octanoylated domains into lipoylated derivatives.
  Evidence for the pathway: by sequence model

Pathway: protein lipoylation via endogenous pathway (protein modification) in Neisseria gonorrhoeae (strain ATCC 700825 / FA 1090).
